Pathway figure: The lignin biosynthetic pathway and heterologous expression of bacterial 3‐dehydroshikimate dehydratase
Paper: Expression of a bacterial 3‐dehydroshikimate dehydratase reduces lignin content and improves biomass saccharification efficiency. Aymerick Eudes, et al. Plant Biotechnol J. 2015 Dec;13(9):1241-1250. PMC6680230, Figure 1

Caption: The lignin biosynthetic pathway and heterologous expression of bacterial 3‐dehydroshikimate dehydratase. HCT, hydroxycinnamoyl‐coenzyme A shikimate/quinate hydroxycinnamoyltransferase; QsuB, 3‐dehydroshikimate dehydratase from Corynebacterium glutamicum; PCA, protocatechuate.
